tRNA precursor (cpd12048) in ModelSEED biochemistry

formula C15H23O16P2R3, charge -2, mass 524.0

KEGG C02211

Consumed in:
- ATP + 2 CTP + tRNA precursor <=> 3 PPi + tRNA with a 3' CCA end (rxn16219, EC 2.7.7.72)
- CTP + tRNA precursor <=> PPi + tRNA with a 3' cytidine (rxn16220, EC 2.7.7.72)